KCNJ9: innate immunity interactions
Curated in InnateDB. Organism: Homo sapiens.

- DRD4 physically associates with KCNJ9 (physical association). coimmunoprecipitation, fibroblast, kidney, PMID 12297500
- KCNJ6 physically associates with KCNJ9 (physical association). coimmunoprecipitation, fibroblast, kidney, PMID 12297500